Organism: Saccharomyces cerevisiae S288C
EC: 2.7.7.41
Location: Mitochondrion membrane; Multi-pass membrane protein. Endoplasmic reticulum membrane; Multi-pass membrane protein
General function: Involved in transferase activity, transferring phosphorus-containing groups
Specific function: Supplies CDP-diacylglycerol, which may play an important role as both a precursor to phosphoinositide biosynthesis in the plasma membrane and as a negative effector of phosphatidylinositol 4-kinase activity, thereby exerting an effect on cell proliferation via a lipid-dependent signal transduction cascade

## Pathways
Cardiolipin Biosynthesis (PW002431); Cardiolipin Biosynthesis CL(10:0/10:0/10:0/28:0) (PW003484); Cardiolipin Biosynthesis CL(10:0/10:0/10:0/30:0) (PW003501); Cardiolipin Biosynthesis CL(10:0/10:0/12:0/26:0) (PW003502); Cardiolipin Biosynthesis CL(10:0/10:0/12:0/28:0) (PW003503); Glycerophospholipid metabolism (ec00564)

## Reactions
PA(16:0/16:0) + hydron + Cytidine triphosphate => Pyrophosphate + CDP-DG(16:0/16:0)
DG(16:0/16:0/0:0) + hydron + Cytidine triphosphate => CDP-DG(16:0/16:0) + Pyrophosphate
PA(16:0/16:0) + hydron + Cytidine triphosphate => Pyrophosphate + CDP-DG(14:0/14:0)
PA(14:0/14:0) + hydron + Cytidine triphosphate => Pyrophosphate + CDP-DG(14:0/14:0)
LPA(16:0/0:0) + hydron + Cytidine triphosphate <=> Pyrophosphate + CDP-diacylglycerol

## Metabolites
Pyrophosphate; Cytidine triphosphate; hydron; DG(16:0/16:0/0:0); PA(16:0/16:0); CDP-DG(10:0/10:0); CDP-DG(10:0/12:0); CDP-DG(10:0/14:0); CDP-DG(10:0/14:1(11Z)); CDP-DG(10:0/14:1(9Z)); CDP-DG(10:0/15:0); CDP-DG(10:0/15:1(11Z)); CDP-DG(10:0/15:1(9Z)); CDP-DG(10:0/16:0); CDP-DG(10:0/16:1(11Z)); CDP-DG(10:0/16:1(9Z)); CDP-DG(10:0/18:0); CDP-DG(10:0/18:1(11Z)); CDP-DG(10:0/18:1(9Z)); CDP-DG(10:0/20:0); CDP-DG(10:0/20:1(11Z)); CDP-DG(10:0/20:1(13Z)); CDP-DG(10:0/22:0); CDP-DG(10:0/22:1(9Z)); CDP-DG(10:0/23:1(11Z)); CDP-DG(10:0/23:1(9Z)); CDP-DG(10:0/24:0); CDP-DG(10:0/24:1(11Z)); CDP-DG(10:0/24:1(9Z)); CDP-DG(10:0/25:0); CDP-DG(10:0/25:1(11Z)); CDP-DG(10:0/25:1(9Z)); CDP-DG(10:0/26:0); CDP-DG(10:0/26:1(11Z)); CDP-DG(10:0/26:1(9Z)); CDP-DG(12:0/12:0); CDP-DG(12:0/14:0); CDP-DG(12:0/14:1(11Z)); CDP-DG(12:0/14:1(9Z)); CDP-DG(12:0/15:0); CDP-DG(12:0/15:1(11Z)); CDP-DG(12:0/15:1(9Z)); CDP-DG(12:0/16:0); CDP-DG(12:0/16:1(11Z)); CDP-DG(12:0/16:1(9Z)); CDP-DG(12:0/18:0); CDP-DG(12:0/18:1(11Z)); CDP-DG(12:0/18:1(9Z)); CDP-DG(12:0/20:0); CDP-DG(12:0/20:1(11Z)); CDP-DG(12:0/20:1(13Z)); CDP-DG(12:0/22:0); CDP-DG(12:0/22:1(9Z)); CDP-DG(12:0/23:1(11Z)); CDP-DG(12:0/23:1(9Z)); CDP-DG(12:0/24:0); CDP-DG(12:0/24:1(11Z)); CDP-DG(12:0/24:1(9Z)); CDP-DG(14:0/14:0); CDP-DG(14:0/14:1(11Z)); CDP-DG(14:0/14:1(9Z)); CDP-DG(14:0/15:0); CDP-DG(14:0/15:1(11Z)); CDP-DG(14:0/15:1(9Z)); CDP-DG(14:0/16:0); CDP-DG(14:0/16:1(11Z)); CDP-DG(14:0/16:1(9Z)); CDP-DG(14:0/18:0); CDP-DG(14:0/18:1(11Z)); CDP-DG(14:0/18:1(9Z)); CDP-DG(14:0/20:0); CDP-DG(14:0/20:1(11Z)); CDP-DG(14:0/20:1(13Z)); CDP-DG(14:0/22:0); CDP-DG(14:0/22:1(9Z)); CDP-DG(14:1(11Z)/14:1(11Z)); CDP-DG(14:1(11Z)/14:1(9Z)); CDP-DG(14:1(11Z)/15:0); CDP-DG(14:1(11Z)/15:1(11Z)); CDP-DG(14:1(11Z)/15:1(9Z)); CDP-DG(14:1(11Z)/16:0); CDP-DG(14:1(11Z)/16:1(11Z)); CDP-DG(14:1(11Z)/16:1(9Z)); CDP-DG(14:1(11Z)/18:0); CDP-DG(14:1(11Z)/18:1(11Z)); CDP-DG(14:1(11Z)/18:1(9Z)); CDP-DG(14:1(11Z)/20:0); CDP-DG(14:1(11Z)/20:1(11Z)); CDP-DG(14:1(11Z)/20:1(13Z)); CDP-DG(14:1(11Z)/22:0); CDP-DG(14:1(11Z)/22:1(9Z)); CDP-DG(14:1(9Z)/14:1(11Z)); CDP-DG(14:1(9Z)/14:1(9Z)); CDP-DG(14:1(9Z)/15:0); CDP-DG(14:1(9Z)/15:1(11Z)); CDP-DG(14:1(9Z)/15:1(9Z)); CDP-DG(14:1(9Z)/16:0); CDP-DG(14:1(9Z)/16:1(11Z)); CDP-DG(14:1(9Z)/16:1(9Z)); CDP-DG(14:1(9Z)/18:0); CDP-DG(14:1(9Z)/18:1(11Z)); CDP-DG(14:1(9Z)/18:1(9Z)); CDP-DG(14:1(9Z)/20:0); CDP-DG(14:1(9Z)/20:1(11Z)); CDP-DG(14:1(9Z)/20:1(13Z)); CDP-DG(14:1(9Z)/22:0); CDP-DG(14:1(9Z)/22:1(9Z)); CDP-DG(15:0/15:0); CDP-DG(15:0/15:1(11Z)); CDP-DG(15:0/15:1(9Z)); CDP-DG(15:0/16:0); CDP-DG(15:0/16:1(11Z)); CDP-DG(15:0/16:1(9Z)); CDP-DG(15:0/18:0); CDP-DG(15:0/18:1(11Z)); CDP-DG(15:0/18:1(9Z)); CDP-DG(15:0/20:0); CDP-DG(15:0/20:1(11Z)); CDP-DG(15:0/20:1(13Z)); CDP-DG(15:1(11Z)/15:1(11Z)); CDP-DG(15:1(11Z)/15:1(9Z)); CDP-DG(15:1(11Z)/16:0); CDP-DG(15:1(11Z)/16:1(11Z)); CDP-DG(15:1(11Z)/16:1(9Z)); CDP-DG(15:1(11Z)/18:0); CDP-DG(15:1(11Z)/18:1(11Z)); CDP-DG(15:1(11Z)/18:1(9Z)); CDP-DG(15:1(11Z)/20:0); CDP-DG(15:1(11Z)/20:1(11Z)); CDP-DG(15:1(11Z)/20:1(13Z)); CDP-DG(15:1(9Z)/15:1(11Z)); CDP-DG(15:1(9Z)/15:1(9Z)); CDP-DG(15:1(9Z)/16:0); CDP-DG(15:1(9Z)/16:1(11Z)); CDP-DG(15:1(9Z)/16:1(9Z)); CDP-DG(15:1(9Z)/18:0); CDP-DG(15:1(9Z)/18:1(11Z)); CDP-DG(15:1(9Z)/18:1(9Z)); CDP-DG(15:1(9Z)/20:0); CDP-DG(15:1(9Z)/20:1(11Z)); CDP-DG(15:1(9Z)/20:1(13Z)); CDP-DG(16:0/16:0); CDP-DG(16:0/16:1(11Z)); CDP-DG(16:0/16:1(9Z)); CDP-DG(16:0/18:0); CDP-DG(16:0/18:1(11Z)); CDP-DG(16:0/18:1(9Z)); CDP-DG(16:0/20:0); CDP-DG(16:0/20:1(11Z)); CDP-DG(16:0/20:1(13Z)); CDP-DG(16:1(11Z)/16:1(11Z)); CDP-DG(16:1(11Z)/16:1(9Z)); CDP-DG(16:1(11Z)/18:0); CDP-DG(16:1(11Z)/18:1(11Z)); CDP-DG(16:1(11Z)/18:1(9Z)); CDP-DG(16:1(11Z)/20:0); CDP-DG(16:1(11Z)/20:1(11Z)); CDP-DG(16:1(11Z)/20:1(13Z)); CDP-DG(16:1(9Z)/16:1(11Z)); CDP-DG(16:1(9Z)/16:1(9Z)); CDP-DG(18:1(9Z)/18:1(9Z))

## Gene Ontology
Component: cell part; membrane
Function: catalytic activity; transferase activity; transferase activity, transferring phosphorus-containing groups

## References
PMID 8557688, PMID 8091864, PMID 7813418, PMID 17322287, PMID 8910557

Protein: Phosphatidate cytidylyltransferase (CDS1, YBR029C, UniProt P38221); also called CDP-DAG synthase, CDP-DG synthase, CDP-diacylglycerol synthase, CDS, CDP-diglyceride pyrophosphorylase, CDP-diglyceride synthase, CTP:phosphatidate cytidylyltransferase